JWS Online model leloup2

The SBML for this model was obtained from the BioModels database (BioModels ID: BIOMD0000000073) Biomodels notes: This model is according to the paper Toward a detailed computational model for the mammalian circadian clock . In this model only interlocked negative and positive regulation of Per, Cry, Bmal gene are involved. Some initial values were not provided, therefore they were chosen to fit the curve from the paper. JWS Online curation: This model was curated by reproducing the figures as described in the BioModels Notes. No additional changes were made.
| Simulation | |
|---|---|
| leloup2003_Fig2A |

| Name | Definition | |
|---|---|---|
| — | 3600.0 second | |
| — | 1e-09 mole |
| Id | Name | Spatial dimensions | Size | |
|---|---|---|---|---|
| cell | cell | 3.0 | 1.0 |
| Id | Name | Initial quantity | Compartment | Fixed | |
|---|---|---|---|---|---|
| species_0 | Mb | 9.0 | cell (cell) | ✘ | |
| species_1 | Bc | 2.0 | cell (cell) | ✘ | |
| species_10 | PCc | 0.0 | cell (cell) | ✘ | |
| species_11 | PCcp | 0.0 | cell (cell) | ✘ | |
| species_12 | PCn | 1.0 | cell (cell) | ✘ | |
| species_13 | Bnp | 0.0 | cell (cell) | ✘ | |
| species_14 | PCnp | 0.0 | cell (cell) | ✘ | |
| species_15 | In | 0.0 | cell (cell) | ✘ | |
| species_2 | Bcp | 0.0 | cell (cell) | ✘ | |
| species_3 | Bn | 1.9 | cell (cell) | ✘ | |
| species_4 | Cc | 0.0 | cell (cell) | ✘ | |
| species_5 | Mc | 1.4 | cell (cell) | ✘ | |
| species_6 | Ccp | 0.0 | cell (cell) | ✘ | |
| species_7 | Mp | 1.6 | cell (cell) | ✘ | |
| species_8 | Pc | 0.0 | cell (cell) | ✘ | |
| species_9 | Pcp | 0.0 | cell (cell) | ✘ |

| Definition |
|---|
| Id | Name | Objective coefficient | Reaction Equation and Kinetic Law | Flux bounds | |
|---|---|---|---|---|---|
| reaction_0 | Mb synthesized | ∅ > species_0 cell * function_0(vsb, K, m, species_3) | |||
| reaction_1 | Mb translated into protein | ∅ > species_1 cell * function_1(k, species_0) | |||
| reaction_10 | Mp translated into protein | ∅ > species_8 cell * function_1(k, species_7) | |||
| reaction_11 | Pcp specific degradation | species_9 > ∅ cell * function_2(V, species_9, Km) | |||
| reaction_12 | Pc phosphorylation | species_8 > species_9 cell * function_2(V, species_8, Km) | |||
| reaction_13 | Cc and Pc produce complex Per_Cry | species_4 + species_8 = species_10 cell * (k1 * species_4 * species_8 - k2 * species_10) | |||
| reaction_14 | PCc phosphorylation | species_10 > species_11 cell * function_2(V, species_10, Km) | |||
| reaction_15 | PCcp specific degradation | species_11 > ∅ cell * function_2(V, species_11, Km) | |||
| reaction_16 | PCc transfered into nuclear | species_10 = species_12 cell * (k1 * species_10 - k2 * species_12) | |||
| reaction_17 | PCnp nonspecific degradation | species_14 > ∅ cell * k1 * species_14 | |||
| reaction_18 | Bcp nonspecific degradation | species_2 > ∅ cell * k1 * species_2 | |||
| reaction_19 | Bnp nonspecific degradation | species_13 > ∅ cell * k1 * species_13 | |||
| reaction_2 | Mb nonspecific degradation | species_0 > ∅ cell * k1 * species_0 | |||
| reaction_20 | Mc synthesis | ∅ > species_5 cell * function_3(Vs, species_3, n, K) | |||
| reaction_21 | PCn phosphorylation | species_12 > species_14 cell * function_2(V, species_12, Km) | |||
| reaction_22 | Mp nonspecific degradation | species_7 > ∅ cell * k1 * species_7 | |||
| reaction_23 | Per_Cry and Clock_Bmal form inactive complex | species_12 + species_3 = species_15 cell * (k1 * species_12 * species_3 - k2 * species_15) | |||
| reaction_24 | Mb specific degradation | species_0 > ∅ cell * function_2(V, species_0, Km) | |||
| reaction_25 | Mc specific degradation | species_5 > ∅ cell * function_2(V, species_5, Km) | |||
| reaction_26 | Mp specific degradation | species_7 > ∅ cell * function_2(V, species_7, Km) | |||
| reaction_27 | Pc nonspecific degradation | species_8 > ∅ cell * k1 * species_8 | |||
| reaction_28 | Cc nonspecific degradation | species_4 > ∅ cell * k1 * species_4 | |||
| reaction_29 | Pcp nonspecific degradation | species_9 > ∅ cell * k1 * species_9 | |||
| reaction_3 | Bc phosphorylation | species_1 > species_2 cell * function_2(V, species_1, Km) | |||
| reaction_30 | Ccp nonspecific degradation | species_6 > ∅ cell * k1 * species_6 | |||
| reaction_31 | PCcp nonspecific degradation | species_11 > ∅ cell * k1 * species_11 | |||
| reaction_32 | PCc nonspecific degradation | species_10 > ∅ cell * k1 * species_10 | |||
| reaction_33 | PCnp specific degradation | species_14 > ∅ cell * function_2(V, species_14, Km) | |||
| reaction_34 | Bc nonspecific degradation | species_1 > ∅ cell * k1 * species_1 | |||
| reaction_35 | Bcp specific degradation | species_2 > ∅ cell * function_2(V, species_2, Km) | |||
| reaction_36 | Bn phosphorylation | species_3 > species_13 cell * function_2(V, species_3, Km) | |||
| reaction_37 | Bnp specific degradation | species_13 > ∅ cell * function_2(V, species_13, Km) | |||
| reaction_38 | In nonspecific degration | species_15 > ∅ cell * k1 * species_15 | |||
| reaction_39 | In specific degradation | species_15 > ∅ cell * function_2(V, species_15, Km) | |||
| reaction_4 | Bc transfered from cytosolic to nuclear | species_1 = species_3 cell * (k1 * species_1 - k2 * species_3) | |||
| reaction_40 | Bn nonspecific degradation | species_3 > ∅ cell * k1 * species_3 | |||
| reaction_41 | Bcp dephosphorylation | species_2 > species_1 cell * function_2(V, species_2, Km) | |||
| reaction_42 | Bnp dephosphorylation | species_13 > species_3 cell * function_2(V, species_13, Km) | |||
| reaction_43 | Ccp dephosphorylation | species_6 > species_4 cell * function_2(V, species_6, Km) | |||
| reaction_44 | Pcp dephosphorylation | species_9 > species_8 cell * function_2(V, species_9, Km) | |||
| reaction_45 | PCnp dephosphorylation | species_14 > species_12 cell * function_2(V, species_14, Km) | |||
| reaction_46 | PCn nonspecific degradation | species_12 > ∅ cell * k1 * species_12 | |||
| reaction_47 | PCcp dephosphorylation | species_11 > species_10 cell * function_2(V, species_11, Km) | |||
| reaction_5 | Mc translated into protein | ∅ > species_4 cell * function_1(k, species_5) | |||
| reaction_6 | Mc nonspecific degradation | species_5 > ∅ cell * k1 * species_5 | |||
| reaction_7 | Cc phosphorylation | species_4 > species_6 cell * function_2(V, species_4, Km) | |||
| reaction_8 | Ccp specific degradation | species_6 > ∅ cell * function_2(V, species_6, Km) | |||
| reaction_9 | Mp synthesis | ∅ > species_7 cell * function_3(Vs, species_3, n, K) |
| Id | Value |
|---|
| Id | Value | Reaction | |
|---|---|---|---|
| vsb | 1.0 | reaction_0 (Mb synthesized) | |
| K | 2.2 | reaction_0 (Mb synthesized) | |
| m | 2.0 | reaction_0 (Mb synthesized) | |
| k | 0.12 | reaction_1 (Mb translated into protein) | |
| k1 | 0.01 | reaction_2 (Mb nonspecific degradation) | |
| V | 0.5 | reaction_3 (Bc phosphorylation) | |
| Km | 0.1 | reaction_3 (Bc phosphorylation) | |
| k1 | 0.4 | reaction_4 (Bc transfered from cytosolic to nuclear) | |
| k2 | 0.2 | reaction_4 (Bc transfered from cytosolic to nuclear) | |
| k | 1.6 | reaction_5 (Mc translated into protein) | |
| k1 | 0.01 | reaction_6 (Mc nonspecific degradation) | |
| V | 0.6 | reaction_7 (Cc phosphorylation) | |
| Km | 0.1 | reaction_7 (Cc phosphorylation) | |
| V | 0.7 | reaction_8 (Ccp specific degradation) | |
| Km | 0.3 | reaction_8 (Ccp specific degradation) | |
| Vs | 1.5 | reaction_9 (Mp synthesis) | |
| n | 4.0 | reaction_9 (Mp synthesis) | |
| K | 0.7 | reaction_9 (Mp synthesis) | |
| k | 0.6 | reaction_10 (Mp translated into protein) | |
| V | 0.7 | reaction_11 (Pcp specific degradation) | |
| Km | 0.3 | reaction_11 (Pcp specific degradation) | |
| V | 0.4 | reaction_12 (Pc phosphorylation) | |
| Km | 0.1 | reaction_12 (Pc phosphorylation) | |
| k1 | 0.4 | reaction_13 (Cc and Pc produce complex Per_Cry) | |
| k2 | 0.2 | reaction_13 (Cc and Pc produce complex Per_Cry) | |
| V | 0.4 | reaction_14 (PCc phosphorylation) | |
| Km | 0.1 | reaction_14 (PCc phosphorylation) | |
| V | 0.7 | reaction_15 (PCcp specific degradation) | |
| Km | 0.3 | reaction_15 (PCcp specific degradation) | |
| k1 | 0.4 | reaction_16 (PCc transfered into nuclear) | |
| k2 | 0.2 | reaction_16 (PCc transfered into nuclear) | |
| k1 | 0.01 | reaction_17 (PCnp nonspecific degradation) | |
| k1 | 0.01 | reaction_18 (Bcp nonspecific degradation) | |
| k1 | 0.01 | reaction_19 (Bnp nonspecific degradation) | |
| Vs | 1.1 | reaction_20 (Mc synthesis) | |
| n | 4.0 | reaction_20 (Mc synthesis) | |
| K | 0.6 | reaction_20 (Mc synthesis) | |
| V | 0.4 | reaction_21 (PCn phosphorylation) | |
| Km | 0.1 | reaction_21 (PCn phosphorylation) | |
| k1 | 0.01 | reaction_22 (Mp nonspecific degradation) | |
| k1 | 0.5 | reaction_23 (Per_Cry and Clock_Bmal form inactive complex) | |
| k2 | 0.1 | reaction_23 (Per_Cry and Clock_Bmal form inactive complex) | |
| V | 0.8 | reaction_24 (Mb specific degradation) | |
| Km | 0.4 | reaction_24 (Mb specific degradation) | |
| V | 1.0 | reaction_25 (Mc specific degradation) | |
| Km | 0.4 | reaction_25 (Mc specific degradation) | |
| V | 1.1 | reaction_26 (Mp specific degradation) | |
| Km | 0.31 | reaction_26 (Mp specific degradation) | |
| k1 | 0.01 | reaction_27 (Pc nonspecific degradation) | |
| k1 | 0.12 | reaction_28 (Cc nonspecific degradation) | |
| k1 | 0.01 | reaction_29 (Pcp nonspecific degradation) | |
| k1 | 0.01 | reaction_30 (Ccp nonspecific degradation) | |
| k1 | 0.01 | reaction_31 (PCcp nonspecific degradation) | |
| k1 | 0.01 | reaction_32 (PCc nonspecific degradation) | |
| Km | 0.3 | reaction_35 (Bcp specific degradation) | |
| V | 0.7 | reaction_33 (PCnp specific degradation) | |
| Km | 0.3 | reaction_33 (PCnp specific degradation) | |
| k1 | 0.01 | reaction_34 (Bc nonspecific degradation) | |
| V | 0.5 | reaction_35 (Bcp specific degradation) | |
| V | 0.5 | reaction_36 (Bn phosphorylation) | |
| Km | 0.1 | reaction_36 (Bn phosphorylation) | |
| V | 0.6 | reaction_37 (Bnp specific degradation) | |
| Km | 0.3 | reaction_37 (Bnp specific degradation) | |
| k1 | 0.01 | reaction_38 (In nonspecific degration) | |
| V | 0.8 | reaction_39 (In specific degradation) | |
| Km | 0.3 | reaction_39 (In specific degradation) | |
| k1 | 0.01 | reaction_40 (Bn nonspecific degradation) | |
| V | 0.1 | reaction_41 (Bcp dephosphorylation) | |
| Km | 0.1 | reaction_41 (Bcp dephosphorylation) | |
| V | 0.2 | reaction_42 (Bnp dephosphorylation) | |
| Km | 0.1 | reaction_42 (Bnp dephosphorylation) | |
| V | 0.1 | reaction_43 (Ccp dephosphorylation) | |
| Km | 0.1 | reaction_43 (Ccp dephosphorylation) | |
| V | 0.3 | reaction_44 (Pcp dephosphorylation) | |
| Km | 0.1 | reaction_44 (Pcp dephosphorylation) | |
| V | 0.1 | reaction_45 (PCnp dephosphorylation) | |
| Km | 0.1 | reaction_45 (PCnp dephosphorylation) | |
| k1 | 0.01 | reaction_46 (PCn nonspecific degradation) | |
| V | 0.1 | reaction_47 (PCcp dephosphorylation) | |
| Km | 0.1 | reaction_47 (PCcp dephosphorylation) |
| Definition |
|---|
| Definition |
|---|
| Definition |
|---|
| Definition | |
|---|---|
| function_0(vsb, K, m, Bn) = vsb * pow(K, m) / (pow(K, m) + pow(Bn, m)) | |
| function_1(k, mRNA) = k * mRNA | |
| function_2(V, substrate, Km) = V * substrate / (Km + substrate) | |
| function_3(Vs, B, n, K) = Vs * pow(B, n) / (pow(K, n) + pow(B, n)) |
| Trigger | Assignments |
|---|